A lipid-related gene of Arabidopsis thaliana (LIPID MAPS Proteome Database).

EC Number: 1.14.14.1
Summary: Encodes a member of the CYP86A subfamily of cytochrome p450 genes. Expressed significantly at highest level in mature stems and flowers.
Catalytic Activity: RH + reduced flavoprotein + O(2) = ROH + oxidized flavoprotein + H(2)O.
Cofactor: Name=heme; Xref=ChEBI:CHEBI:30413; Evidence={ECO:0000250};
Disruption Phenotype: No visible phenotype under normal growth conditions, but mutant plants have reduced content of the flower polyesters 16-hydroxypalmitate, 10,16-dihydroxypalmitate and 1,16- hexadecanedioate. {ECO:0000269 PubMed:19959665}.
Function: Catalyzes the omega-hydroxylation of various fatty acids (FA). Acts on saturated and unsaturated fatty acids with chain lengths from C12 to C18. Involved in the biosynthesis of 16- hydroxypalmitate. {ECO:0000269 PubMed:15709153, ECO:0000269 PubMed:17427946, ECO:0000269 PubMed:19959665}.
Induction: By abscisic acid (ABA), auxin, the etylene precursor ACC and cold treatment. Down-regulated by wounding and in etiolated seedlings. {ECO:0000269 PubMed:15709153}.
Similarity: Belongs to the cytochrome P450 family. {ECO:0000305}.
Subcellular Location: Membrane {ECO:0000305}; Single-pass membrane protein {ECO:0000305}.
Tissue Specificity: Expressed in stems, flowers and siliques. {ECO:0000269 PubMed:15709153}.
KEGG pathways: Cutin, suberine and wax biosynthesis; Metabolic pathways
GO function: alkane 1-monooxygenase activity (IDA); aromatase activity (IEA); heme binding (IEA); iron ion binding (IEA)
GO process: fatty acid metabolic process (IDA)
GO component: integral component of membrane (IEA)
Domains: Cytochrome P450; Cytochrome P450, E-class, group I; Cytochrome P450, conserved site

The entry described above is CYP86A4, cytochrome P450, family 86, subfamily A, polypeptide 4 (Arabidopsis thaliana).